Regulon: IdnR regulon
Species: Agrobacterium tumefaciens str. C58 (Cereon)
Database: RegPrecise 3
Biological process: Idonate utilization
Effector: L-idonate
Regulator family: LacI
Regulator locus tag: Atu4685
Regulog: IdnR - Rhizobiales
Regulator type: Transcription factor
Regulation mode: repressor
Size: 10 genes in 4 operons
Method: comparative genomics reconstruction; positions are relative to the first gene's start codon

Regulated operons:
- idnD. Site: ATATGTTACCGATAACATTC at -177 (score 6.4). Genes: idnD (Atu4087): L-idonate 5-dehydrogenase (EC 1.1.1.264).
- Atu4687-Atu4688-Atu4689-Atu4690-COG1063. Sites: CAATGATACCGATAACATGC at -245 (score 5.7); AAATGTTATCGAGAACATTT at -83 (score 6.4). Genes: Atu4687: putative ABC transporter, substrate-binding component; Atu4688: putative ABC transporter, membrane spanning protein; Atu4689: putative ABC transporter, membrane spanning protein; Atu4690: putative ABC transporter, ATPase protein; COG1063 (Atu4691): Threonine dehydrogenase and related Zn-dependent dehydrogenases.
- idnO-gnd. Site: GAATGTTATCGGTAACATAT at -58 (score 6.4). Genes: idnO (Atu4086): Gluconate 5-dehydrogenase (EC 1.1.1.69); gnd (Atu4085): 6-phosphogluconate dehydrogenase EC=1.1.1.44.
- SSF54909-idnR. Sites: AAATGTTCTCGATAACATTT at -232 (score 6.4); GCATGTTATCGGTATCATTG at -70 (score 5.7). Genes: SSF54909 (Atu4686): Dimeric alpha-beta barrel; idnR (Atu4685): Predicted transcriptional regulator of L-idonate utilization, LacI family.
